# Cytidine 5'-diphosphoramidate
KEGG compound C22031

## Properties
* Formula: C9H16N4O10P2
* Exact mass: 402.0342
* Mol weight: 402.19

## Reactions
* ATP + Cytidine 5'-diphosphoramidate <=> ADP + Cytidine 3'-phospho-5'-diphosphoramidate (R12246, EC 2.7.1.224)
* N5-(Cytidine 5'-diphosphoramidyl)-L-glutamine + H2O <=> Cytidine 5'-diphosphoramidate + L-Glutamate (R12251, EC 3.5.1.129)

## Cross-references
* PubChem: 384585091
